Reaction: 4-Amino-2,5-cyclohexadien-1-one (MNXM1100058) + 2 H2O (WATER) = 4-aminophenol (MNXM1712) + H2O2 (MNXM732620)
Not balanced or not checked.
Compounds:
- 4-Amino-2,5-cyclohexadien-1-one (MNXM1100058; sabiorkM:30695)
- H2O (WATER; mnx:WATER), H2O, charge 0, SMILES [H]O[H]
- 4-aminophenol (MNXM1712; chebi:17602), C6H7NO, charge 0, SMILES NC1=CC=C(O)C=C1
- H2O2 (MNXM732620; chebi:16240), H2O2, charge 0, SMILES [H]OO[H]

The same reaction in each source database:
- SABIO-RK: H2O2 + 4-Hydroxyaniline = 2 H2O + 4-Amino-2,5-cyclohexadien-1-one

Names: versatile peroxidase
EC numbers: 1.11.1.16 (versatile peroxidase)
Source identifiers: SABIO-RK 14805
MetaNetX MNXR172628
